Pathway figure: The Gamma-aminobutyric acid (GABA) shunt metabolic pathway and its regulation in plants
Paper: Gamma-aminobutyric acid mediates nicotine biosynthesis in tobacco under flooding stress. Xiaoming Zhang, et al. Plant Divers. 2016 Feb;38(1):53-58. PMC6112189, Fig. 1

Caption: The γ-aminobutyric acid (GABA) shunt metabolic pathway and its regulation in plants. The glutamine-synthetase/glutamate-synthase (GS/GOGAT) cycle is the principal nitrogen assimilation pathway into glutamate and amino acids in plants. The glutamate dehydrogenase (GDH) is thought to function primarily in glutamate catabolism but can also function in the opposite direction. The GABA shunt is composed of three enzymes (purple). Glutamate decarboxylase (GAD) is a cytosolic enzyme regulated (green) by the Ca2+–calmodulin (CaM) complex, which catalyses the irreversible decarboxylation of glutamate to produce GABA. GABA is transported into the mitochondria, where it is converted into succinic semialdehyde by GABA transaminases using either α-ketoglutarate (by GABA-TK) or pyruvate (by GABA-TP) as amino acid acceptors. Succinic semialdehyde is then reduced by succinic semialdehyde dehydrogenase (SSADH) to form succinate, which enters the tricarboxylic acid (TCA) cycle.
